KRTAP4-6 (Homo sapiens): relations recorded in Comparative Toxicogenomics Database

KRTAP4-6 is affected by cadmium atom [PMID 35301059].